Ortholog: complement factor D
KEGG ortholog K01334
Symbol: CFD
EC: 3.4.21.46

Pathways:
- Complement and coagulation cascades (map04610)
- Staphylococcus aureus infection (map05150)
- Coronavirus disease - COVID-19 (map05171)

Diseases:
- Alternative complement pathway component defects (H00104)

Functional classification:
- KEGG Orthology (KO) > Brite Hierarchies > Protein families: metabolism > Peptidases and inhibitors
- Enzymes > 3. Hydrolases > 3.4  Acting on peptide bonds (peptidases) > 3.4.21  Serine endopeptidases > 3.4.21.46  complement factor D
- Peptidases and inhibitors > Serine peptidases > Family S1: chymotrypsin family

Genes in model organisms:
- Homo sapiens (human): CFD
- Mus musculus (house mouse): Cfd
- Rattus norvegicus (rat): Cfd
- Danio rerio (zebrafish): cfd

References:
- Sim RB and Tsiftsoglou SA. Proteases of the complement system. Biochem Soc Trans 32:21-7 (2004) doi:10.1042/bst0320021
- White RT et al. Human adipsin is identical to complement factor D and is expressed at high levels in adipose tissue. J Biol Chem 267:9210-3 (1992) PMID:1374388
